# C1a-C2a:*-*:C2c-C2c; C1b-C1y:O2b+*+*-*+C1y+C1y:C2b-C2x; C2b-C1y:*-C1y:C1b+C2c-C1x+C1y; C2b-C1y:*-C1y:C1b+C2c-C1x+C2c; C2b-C2x:*-*:C1b+C2c-C1y+C2y; C2c-C1y:*-*:C1a+C1b+C2b-C1a+C1x+C1y; C2c-C2y:*-*:C1a+C1b+C2b-C1a+C1x+C2x
KEGG reaction class RC02778 (atom-type changes at the reaction centre, the different atoms and the matched atoms)

Substrate-product pairs:
  trans,trans-Farnesyl diphosphate / Amorpha-4,11-diene

Reactions:
  trans,trans-Farnesyl diphosphate <=> Amorpha-4,11-diene + Diphosphate (R07630)
